# thymine dioxygenase / DNA helicase
KEGG ortholog K22407
Symbol: JBP2
EC: 1.14.11.6, 5.6.2.-

Functional classification
* KEGG Orthology (KO) > Not Included in Pathway or Brite > Unclassified: metabolism > Enzymes with EC numbers
* Enzymes > 1. Oxidoreductases > 1.14  Acting on paired donors, with incorporation or reduction of molecular oxygen > 1.14.11  With 2-oxoglutarate as one donor, and incorporation of one atom of oxygen into each donor > 1.14.11.6  thymine dioxygenase

Cross-references
* GO: 0050341 0003678

References
* DiPaolo C et al. Regulation of trypanosome DNA glycosylation by a SWI2/SNF2-like protein. Mol Cell 17:441-51 (2005) doi:10.1016/j.molcel.2004.12.022
* Cliffe LJ et al. JBP1 and JBP2 are two distinct thymidine hydroxylases involved in J biosynthesis in genomic DNA of African trypanosomes. Nucleic Acids Res 37:1452-62 (2009) doi:10.1093/nar/gkn1067
